probable aldehyde dehydrogenase (PA4073)

Organism: Pseudomonas aeruginosa PAO1
Location: Cytoplasmic
General function: metabolic process, oxidation-reduction process
Specific function: oxidoreductase activity, oxidoreductase activity, acting on the aldehyde or oxo group of donors, NAD or NADP as acceptor

Reactions
2-Me-Branched-234-Sat-FALD + NAD+ + Water => 2-Me-Branched-234-Sat-FA + NADH + Hydrogen ion
Odd-Straight-Chain-234-Sat-FALD + NAD+ + Water => Odd-Straight-Chain-234-Sat-FA + NADH + Hydrogen ion
Aldehydes + NAD+ + Water => Carboxylates + NADH + Hydrogen ion
Aldehydes + NADP+ + Water => Carboxylates + NADPH + Hydrogen ion

Gene Ontology
Function: oxidoreductase activity; oxidoreductase activity, acting on the aldehyde or oxo group of donors, NAD or NADP as acceptor
Process: metabolic process; oxidation-reduction process